Valine, leucine, and isoleucine metabolism in Escherichia coli C
Subsystem of iEC1344_C, a genome-scale metabolic model of Escherichia coli C. It holds 16 reactions and 15 genes.
The model file names no subsystems; reactions are grouped by the subsystem or pathway that their identifiers have in BiGG, VMH, KEGG or MetaCyc, so a group may be only a fragment of its pathway.

reaction | equation | compartment | EC | gene rule | PMID
DHAD1: Dihydroxy-acid dehydratase (2,3-dihydroxy-3-methylbutanoate) | (R)-2,3-Dihydroxy-3-methylbutanoate -> 3-Methyl-2-oxobutanoate + H2O | cytosol | 4.2.1.9 | IlvD | -
IPPS: 2-isopropylmalate synthase | 3-Methyl-2-oxobutanoate + Acetyl-CoA + H2O -> 3-Carboxy-3-hydroxy-4-methylpentanoate + Coenzyme A + H+ | cytosol | 2.3.3.13 | LeuA | -
IPPMIb: 2-isopropylmalate hydratase | 2-Isopropylmaleate + H2O <-> 3-Carboxy-3-hydroxy-4-methylpentanoate | cytosol | 4.2.1.33 | LeuD and LeuC | -
VPAMTr_copy1: Valine-pyruvate aminotransferase | 3-Methyl-2-oxobutanoate + L-Alanine <-> Pyruvate + L-Valine | cytosol | 2.6.1.66 | AvtA | -
ACHBS: 2-aceto-2-hydroxybutanoate synthase | 2-Oxobutanoate + H+ + Pyruvate -> (S)-2-Aceto-2-hydroxybutanoate + CO2 | cytosol | 2.2.1.6 | (IlvN and IlvB) or (IlvI and IlvH) | -
KARA2: Ketol-acid reductoisomerase (2-Acetolactate) | (S)-2-Aceto-2-hydroxybutanoate + H+ + Nicotinamide adenine dinucleotide phosphate - reduced <-> (R)-2,3-Dihydroxy-3-methylpentanoate + Nicotinamide adenine dinucleotide phosphate | cytosol | 1.1.1.86 | IlvC | -
DHAD2: Dihydroxy-acid dehydratase (2,3-dihydroxy-3-methylpentanoate) | (R)-2,3-Dihydroxy-3-methylpentanoate -> (S)-3-Methyl-2-oxopentanoate + H2O | cytosol | 4.2.1.9 | IlvD | -
ILETA: Isoleucine transaminase | 2-Oxoglutarate + L-Isoleucine <-> (S)-3-Methyl-2-oxopentanoate + L-Glutamate | cytosol | 2.6.1.42 | IlvE | -
LEUTAi: Leucine transaminase (irreversible) | 4-Methyl-2-oxopentanoate + L-Glutamate -> 2-Oxoglutarate + L-Leucine | cytosol | 2.6.1.42, 2.6.1.6, 2.6.1.67 | IlvE or TyrB | -
VALTA: Valine transaminase | 2-Oxoglutarate + L-Valine <-> 3-Methyl-2-oxobutanoate + L-Glutamate | cytosol | 2.6.1.42, 2.6.1.6 | IlvE | -
ACLS: Acetolactate synthase | H+ + 2 Pyruvate -> (S)-2-Acetolactate + CO2 | cytosol | 2.2.1.6 | (IlvN and IlvB) or (IlvI and IlvH) | -
KARA1: Ketol-acid reductoisomerase (2,3-dihydroxy-3-methylbutanoate) | (R)-2,3-Dihydroxy-3-methylbutanoate + Nicotinamide adenine dinucleotide phosphate <-> (S)-2-Acetolactate + H+ + Nicotinamide adenine dinucleotide phosphate - reduced | cytosol | 1.1.1.86, 1.1.1.383 | IlvC | -
IPMD: 3-isopropylmalate dehydrogenase | 3-Carboxy-2-hydroxy-4-methylpentanoate + Nicotinamide adenine dinucleotide -> 3-Carboxy-4-methyl-2-oxopentanoate + H+ + Nicotinamide adenine dinucleotide - reduced | cytosol | 1.1.1.85 | LeuB | -
OMCDC: 2-Oxo-4-methyl-3-carboxypentanoate decarboxylation | 3-Carboxy-4-methyl-2-oxopentanoate + H+ -> 4-Methyl-2-oxopentanoate + CO2 | cytosol | 1.1.1.85 | none (spontaneous) | -
IPPMIa: 3-isopropylmalate dehydratase | 3-Carboxy-2-hydroxy-4-methylpentanoate <-> 2-Isopropylmaleate + H2O | cytosol | 4.2.1.33 | LeuD and LeuC | -
THRD_L: L-threonine deaminase | L-Threonine -> 2-Oxobutanoate + Ammonium | cytosol | 4.3.1.19 | Deleted or IlvA | -

Genes: IlvN, IlvB, IlvI, IlvH, IlvD, IlvE, LeuB, LeuD, LeuC, LeuA, IlvC, TyrB, Deleted, IlvA, AvtA